Phenols
Gallus gallus, Comparative Toxicogenomics Database, MeSH D010636

Interactions in context:
- Phenols inhibits the reaction [Triiodothyronine binds to TTR protein] (PMID 12649043)
